SCO5692 regulon
Streptomyces coelicolor A3(2), RegPrecise 3

Biological process: Sugar utilization
Regulator family: LacI
Regulator locus tag: SCO5692
Regulog: SCO5692 - Streptomycetaceae
Regulator type: Transcription factor
Regulation mode: repressor
Size: 8 genes in 3 operons
Method: comparative genomics reconstruction; positions are relative to the first gene's start codon

Regulated operons:
Operon bglX
  Sites: GTGTCGAAGCGCTTCGATGT at -160 (score 6.2); GCATCGAAGCGCTTCGACGT at -51 (score 6.7)
  bglX (SCO5685): Glycoside hydrolase
Operon SCO5692
  Site: GAGTCGAAGCGCTTCGACGG at -124 (score 6.9)
  SCO5692: Predicted sugar utilization transcriptional regulator, LacI family
Operon SAV_2577-SAV_2576-SAV_2575-SAV_2573-SAV_2572-SAV_2571
  Sites: ACGTCGAAGCGCTTCGATGC at -218 (score 6.3); ACATCGAAGCGCTTCGACAC at -109 (score 6.7)
  SAV_2577 (SCO5686): Predicted multiple sugar ABC transporter, substrate-binding protein
  SAV_2576 (SCO5687): Predicted multiple sugar ABC transporter, permease protein 1
  SAV_2575 (SCO5688): Predicted multiple sugar ABC transporter, permease protein 2
  SAV_2573 (SCO5689): Beta-galactosidase (EC 3.2.1.23)
  SAV_2572 (SCO5690): Predicted secreted protein
  SAV_2571 (SCO5691): Predicted sugar hydrolase
